SKG3, Skg3p (Saccharomyces cerevisiae S288c)
============================================

Lipid-related gene in the LIPID MAPS Proteome Database (LMP007287). Gene ID 850884. UniProt Q06315.

Synonyms: -
KEGG pathways: RNA degradation
GO component: cytoplasm (IEA); plasma membrane (IEA)
Domains: Pleckstrin homology domain